A human disease entry

Genes
* ANAPC7 (anaphase promoting complex subunit 7)

Pathways
* Cell cycle (hsa04110)
* Oocyte meiosis (hsa04114)

Networks
* Chromosome cohesion and segregation (nt06512)
* Regulation of kinetochore-microtubule interactions (nt06515)

This disease is Ferguson-Bonni neurodevelopmental syndrome.
KEGG disease H02584
Category: Congenital malformation

Ferguson-Bonni neurodevelopmental syndrome (FERBON) is an autosomal recessive intellectual disability syndrome caused by mutations in ANAPC7. ANAPC7 encodes APC7, a core component of the E3 ubiquitin ligase anaphase promoting complex. It has been suggested that APC7 is required for the development of the mammalian brain.

Classification
* Human diseases in ICD-11 classification > 20 Developmental anomalies > LD90  Conditions with disorders of intellectual development as a relevant clinical feature
* Pathway-based classification of diseases > Cellular processes > nt06512  Chromosome cohesion and segregation
* Pathway-based classification of diseases > Cellular processes > nt06515  Regulation of kinetochore-microtubule interactions

Cross-references
* ICD-11: LD90.Y
* OMIM: 619699

References
* Ferguson CJ et al. APC7 mediates ubiquitin signaling in constitutive heterochromatin in the developing mammalian brain. Mol Cell 82:90-105.e13 (2022) doi:10.1016/j.molcel.2021.11.031
